SLC30A4 (Homo sapiens): relations recorded in Comparative Toxicogenomics Database
Gene-to-gene relations here were derived automatically, often by joining two papers through a shared chemical. They need not mean that one gene acts on the other.

SLC30A4 has its expression controlled by NOG [PMID 27188386].
SLC30A4 is affected by (-)-epigallocatechin 3-gallate [PMID 22079256]; N(alpha)-methyl-L-tryptophan [PMID 31054353]; Vanadium [PMID 19000753]; Zinc deficiency [PMID 22171008]; chromium(6+) [PMID 30690063]; colforsin daropate hydrochloride [PMID 16503475]; dorsomorphin [PMID 27188386]; doxorubicin [PMID 29803840]; folic acid [PMID 21867686]; lead(0) [PMID 28903495]; methylmercury chloride [PMID 28001369]; panobinostat [PMID 26272509]; phenylmercury acetate [PMID 26272509, 27188386]; potassium chromate [PMID 22079256, 22714537]; sodium arsenite [PMID 28589171, 34032870]; torcetrapib [PMID 23228038]; valproic acid [PMID 21427059, 23179753, 24383497, 26272509, 27188386, 28001369 and 1 more].